# ISPD, isoprenoid synthase domain containing (Homo sapiens)

Lipid-related gene in the LIPID MAPS Proteome Database (LMP012377). Gene ID 729920. UniProt A4D126.

Synonyms: Nip; MDDGA7; MDDGC7; hCG_1745121;
Map Location: 7p21.2
EC Number: 2.7.7.-
Summary: This gene encodes a 2-C-methyl-D-erythritol 4-phosphate cytidylyltransferase-like protein. Mutations in this gene are the cause of Walker-Warburg syndrome. Alternate splicing results in multiple transcript variants. [provided by RefSeq, May 2012]
Disease: Muscular dystrophy-dystroglycanopathy congenital with brain and eye anomalies A7 (MDDGA7) [MIM:614643]: An autosomal recessive disorder characterized by congenital muscular dystrophy associated with cobblestone lissencephaly and other brain anomalies, eye malformations, profound mental retardation, and death usually in the first years of life. Included diseases are the more severe Walker-Warburg syndrome and the slightly less severe muscle-eye-brain disease. {ECO:0000269 PubMed:22522420, ECO:0000269 PubMed:22522421, ECO:0000269 PubMed:23217329}. Note=The disease is caused by mutations affecting the gene represented in this entry.
Function: Required for protein O-linked mannosylation. Probably acts as a nucleotidyltransferase involved in synthesis of a nucleotide sugar. Required for dystroglycan O-mannosylation
Pathway: Protein modification; protein glycosylation.
Similarity: Belongs to the IspD family
Tissue Specificity: Ubiquitously expressed, with high expression in brain
GO function: nucleotidyltransferase activity (IEA)
GO process: axon guidance (IEA); isoprenoid biosynthetic process (IEA); protein O-linked mannosylation (IMP)
Domains: 2-C-methyl-D-erythritol 4-phosphate cytidylyltransferase; 4-diphosphocytidyl-2C-methyl-D-erythritol synthase, conserved site; Nucleotide-diphospho-sugar transferases